Ortholog: RCC1-like G exchanging factor-like protein
KEGG ortholog K23495
Symbol: RCC1L

[Genes in model organisms]
Homo sapiens (human): RCC1L
Drosophila melanogaster (fruit fly): CG3862
Caenorhabditis elegans (nematode): W09G3.7
Rattus norvegicus (rat): Rcc1l
